MNXR171808: 2-hydroxy fatty acid dioxygenase

Reaction: pentadecanoate (MNXM12597) + CO2 (MNXM13) + H2O (WATER) = (R)-2-hydroxyhexadecanoate (MNXM1364280) + O2 (MNXM735438)
Mass and charge balanced.
Compounds:
- pentadecanoate (MNXM12597; chebi:78795), C15H29O2, charge -1, SMILES CCCCCCCCCCCCCCC(=O)[O-]
- CO2 (MNXM13; chebi:16526), CO2, charge 0, SMILES O=C=O
- H2O (WATER; mnx:WATER), H2O, charge 0, SMILES [H]O[H]
- (R)-2-hydroxyhexadecanoate (MNXM1364280; chebi:75927), C16H31O3, charge -1, SMILES CCCCCCCCCCCCCC[C@@H](O)C(=O)[O-]
- O2 (MNXM735438; chebi:15379), O2, charge 0, SMILES O=O
EC numbers: 1.14.18.12 (2-hydroxy fatty acid dioxygenase)

The same reaction in each source database:
- MetaCyc RXN-20650: (R)-2-hydroxyhexadecanoate + dioxygen => pentadecanoate + CO2 + H2O
- Rhea 62404: (R)-2-hydroxyhexadecanoate + O2 = pentadecanoate + CO2 + H2O
